PTGER1: innate immunity interactions
Curated in InnateDB. Organism: Homo sapiens.

STAT5B physically associates with PTGER1 gene (physical association; PTGER1 DNA). chromatin immunoprecipitation array, CD4-positive, alpha-beta T cell, peripheral blood, PMID 24497979